Organism: Homo sapiens
Source: Ramilowski location, location

Members (407):
1. ABI1, ABI2, ACTN1, ACTR2, ACTR3, ADAM15, ADCY5, ADCY6, ADGRE2, ADGRL1, AFAP1L1, AIF1, AIF1L, AKAP4, AMIGO1, ANKMY2, ANKS1B, ANTXR1, ANXA1, APBB1, APBB1IP, APC, ARAP3, ARC, ARF6, ARFGEF2, ARHGAP24, ARHGAP31, ARHGAP32, ARHGEF15, ARHGEF2, ARHGEF26, ARHGEF4, ARHGEF6, ARHGEF7, ARL3, ARL4C, ARL6, ARPC2, ARPC3, ARPC4, ARPC5, ARRB1, ATCAY, ATL1, ATXN1L, AVIL, BAIAP2, BASP1, BBIP1
2. BBS1, BBS10, BBS12, BBS2, BBS4, BBS5, BBS7, BBS9, BIN2, C2CD5, CA9, CABS1, CABYR, CADM2, CAMKK2, CAPRIN1, CATSPER1, CATSPER2, CATSPER3, CATSPER4, CATSPERD, CCDC40, CCDC88A, CCSAP, CD2AP, CD302, CDC42SE2, CDK20, CDK5, CDK6, CEP20, CEP290, CEP41, CFL1, CIB1, CLASP2, CLIP1, CLSTN1, CLUAP1, CNIH2, CNR2, COBL, CPEB1, CRIPT, CSPG4, CTNNA2, CTTN, CTTNBP2, CYFIP1, CYS1
3. DAB2IP, DAW1, DBNL, DDN, DIAPH1, DNAAF1, DNAAF11, DNAAF19, DOCK7, DPEP1, DPP4, DPYSL3, DRC7, DST, ELFN1, ENAH, ENKUR, EPHA2, EPHA4, EPHA5, EPHB1, EPHB2, EPHB3, EPS8, ESPN, EVC, EVC2, EVL, EXOC8, EZR, FAM161A, FAM168B, FAP, FARP1, FER, FERMT1, FERMT2, FERMT3, FGD1, FGD2, FGD4, FGD5, FGF13, FGR, FHOD1, FKBP15, FMNL1, FRMD7, FRMPD4, FSCB
4. FSCN1, FSCN2, GAP43, GDPD5, GLI3, GOPC, GPM6A, GPR161, GPRIN1, GRB7, GRIA1, GRIA4, GRXCR1, HCK, HNRNPK, IFIT5, IFT122, IFT172, IFT46, IFT56, IFT70A, IFT70B, IGF2BP1, IGHMBP2, IL1RAPL1, ILK, INPPL1, INVS, IRGM, ITGB1, ITGB1BP1, ITGB3, ITSN1, KANK1, KCND1, KCND2, KCND3, KIF13B, KIF18A, KIF19, KIF27, KIF3A, KIF7, KLHL2, KLHL24, KLHL41, KPTN, LAMP5, LCP1, LDB3
5. LLGL1, LOXHD1, LPXN, LRFN3, LY6G6D, LYNX1, LZTS1, MACF1, MACIR, MACO1, MAK, MAP1B, MAPT, MEGF10, MINK1, MPDZ, MPP1, MRI1, MSN, MTM1, MUC20, MYLK, MYO10, MYO15A, MYO1C, MYO6, MYOC, MYOZ1, NCDN, NCKAP1, NDRG2, NEDD9, NEK3, NEK8, NF2, NGDN, NGEF, NHERF1, NHS, NME2, NOS1, NOX1, NPHP1, NPHP3, NRBP1, NSMF, OCRL, ODAD1, ODF2, OPHN1
6. PACSIN1, PACSIN2, PALLD, PALM, PALMD, PARD6A, PARVB, PCARE, PCDH8, PDC, PDE4A, PDE4C, PDE9A, PDPN, PDXP, PDZD7, PHACTR4, PI4K2A, PIP5K1A, PIP5K1C, PKD1, PKD2, PKHD1, PKN2, PLCG1, PLEK2, PLEKHH2, PLK2, PODXL, PPEF2, PPP1R9B, PRKCG, PROM1, PROM2, PSD, PSTPIP1, PTK2B, PTK6, PTPN12, PTPN13, PTPRJ, RAB10, RAB17, RAB22A, RAB25, RAB3IP, RAB5A, RAB8A, RAC3, RACK1
7. RAPH1, RASGRP2, RBM3, RGS14, RHOU, RIGI, RINL, RIPOR2, RNF6, ROCK1, RP1, RP1L1, RP2, RPGRIP1, SAMD4A, SAMSN1, SARM1, SCYL3, SDF4, SEPTIN11, SEPTIN12, SEPTIN2, SH3GL1, SH3PXD2A, SH3PXD2B, SH3RF1, SHISA9, SHTN1, SIGMAR1, SLC25A31, SLC39A14, SLC4A7, SLC9C1, SLURP2, SNTN, SNX5, SNX9, SORD, SPAG6, SPATA13, SPEF1, SPRY2, SPRY4, SRCIN1, SRGAP2, SSH1, STARD10, STMN2, STMN3, STMN4
8. STRC, STRN, STRN4, SVIL, SWAP70, SYNDIG1, SYNPO, TAOK2, TAS2R4, TAS2R43, TAS2R46, TBC1D10A, TBC1D32, TEKT2, TEKT4, TENM2, TENM3, TESC, THEM4, TIAM2, TLN1, TMEM138, TMEM17, TMEM231, TMEM237, TPGS1, TPRN, TRIM9, TRIP10, TRPV1, TSHZ3, TSPEAR, TSSK1B, TTBK2, TTC8, TTLL3, TTLL4, TTLL5, TTLL6, TTLL7, TTLL8, TULP3, TWF2, UMOD, UNC119B, URI1, USH2A, VASP, VIL1, WASF2
9. WDR1, WDR19, WHRN, WIPF1, WWC1, ZFYVE27, ZNF385A

Category: cell projection